Pathway figure: Summarizing Figure
Paper: The Contact Allergen NiSO4 Triggers a Distinct Molecular Response in Primary Human Dendritic Cells Compared to Bacterial LPS. Tessa Höper, et al. Front Immunol. 2021;12:644700. PMC7991087, F5
Text mining of the figure suggests these Homo sapiens genes: TLR4, SREBF2, HMGCR

Caption: Summarizing Figure. Cellular effects of two TLR4-activators on MoDCs: LPS (A) and NiSO4(B). (A) LPS-treatment induced a metabolic shift toward glycolysis and a weak Nrf2-dependent stress response. IPA pathway analysis revealed a strong upregulation of interferon signaling. (B) NiSO4-treated cells showed a distinct upregulation of glycolytic enzymes both on mRNA and protein level, suggesting metabolic reprogramming and hypoxia-like conditions. The metal allergen NiSO4 also triggered a pronounced Nrf2-dependent stress response that culminated in upregulation of Nrf2-target genes. Most strikingly, NiSO4 induced a cellular cholesterol depletion in MoDCs, which was reflected in the upregulation of genes and proteins involved into cholesterol biosynthesis. We speculate that haptenation to other cellular proteins than TLR4 also contributed to the observed changes. A blue arrow indicates downregulation and red arrows indicate upregulation. A pronounced change is indicated by two arrows.
